Mbnl1: innate immunity interactions
Curated in InnateDB. Organism: Mus musculus.

- Mbnl1 interacts with Tal1 (physical association; Mbnl1 dna). chromatin immunoprecipitation assay, hematopoietic progenitor cell, hematopoietic cell line, PMID 19346495